Relations of Homo sapiens RMDN3 in PhosphoSitePlus, through Pathway Commons

RMDN3 has its phosphorylation controlled by LYN [PMID 21513978, 22544307, 24501773, 31075141]; SRC [PMID 21513978, 22544307, 24501773, 31075141].